RBSN
Type: protein
Organism: Homo sapiens
Identifier: Q9H1K0
Protein name: Rabenosyn-5

Curated causal relations that act on it:
- MAPK14 (Mitogen-activated protein kinase 14) up-regulates RBSN by phosphorylation at Ser215 (ESLSTHTsPSQSPNS).
  Evidence (PMID 16138080; Homo sapiens): We found that p38alpha can phosphorylate the rab5 effectors eea1 and rabenosyn-5 on thr-1392 and ser-215, respectively, and these phosphorylation events regulate the recruitment of eea1 and rabenosyn-5 to membranes.
  Evidence (PMID 16138080; Homo sapiens): We found that p38alpha can phosphorylate the rab5 effectors eea1 and rabenosyn-5 on thr-1392 and ser-215, respectively, and these phosphorylation events regulate the recruitment of eea1 and rabenosyn-5 to membranes